SFRP5 (secreted frizzled-related protein 5)
Signalling relations curated in SPIKE. Organism: Homo sapiens.

Member of: SFRPs (family)